Enzyme: glucuronate-1-phosphate uridylyltransferase
EC 2.7.7.44
Class: Transferases > Transferring phosphorus-containing groups > Nucleotidyltransferases
Systematic name: UTP:1-phospho-alpha-D-glucuronate uridylyltransferase
Also called: UDP-glucuronate pyrophosphorylase; UDP-D-glucuronic acid pyrophosphorylase; UDP-glucuronic acid pyrophosphorylase; uridine diphosphoglucuronic pyrophosphorylase

[Reaction]
  UTP + 1-phospho-alpha-D-glucuronate = diphosphate + UDP-alpha-D-glucuronate

[Reactions in KEGG]
  UTP + D-Glucuronate 1-phosphate <=> Diphosphate + UDP-glucuronate (R01381)

[Substrates]
  UTP; 1-phospho-alpha-D-glucuronate

[Products]
  diphosphate; UDP-alpha-D-glucuronate

[Pathways]
  Pentose and glucuronate interconversions (map00040)
  Ascorbate and aldarate metabolism (map00053)
  Amino sugar and nucleotide sugar metabolism (map00520)
  Metabolic pathways (map01100)

[Comment]
  Also acts slowly with CTP.

[History]
  EC 2.7.7.44 created 1976

[References]
  Roberts RM. The formation of uridine diphosphate-glucuronic acid in plants. Uridine diphosphate-glucuronic acid pyrophosphorylase from barley seedlings. J Biol Chem 246:4995-5002 (1971) PMID:5570433
